MNXR201461: peptide-O-fucosyltransferase

Reaction: L-threonyl-[protein] + GDP-beta-L-fucose = GDP + 3-O-(alpha-L-fucosyl)-L-threonyl-[protein]
Not balanced or not checked.
Compounds:
- L-threonyl-[protein] (MNXM1090235; rheaG:11060)
- GDP-beta-L-fucose (MNXM1364176; chebi:57273), C16H23N5O15P2, charge -2, SMILES C[C@@H]1O[C@H](OP(=O)([O-])OP(=O)([O-])OC[C@H]2O[C@@H](N3C=NC4=C3N=C(N)NC4=O)[C@H](O)[C@@H]2O)[C@@H](O)[C@H](O)[C@@H]1O
- GDP (MNXM1103285; chebi:58189), C10H12N5O11P2, charge -3, SMILES NC1=NC2=C(N=CN2[C@@H]2O[C@H](COP(=O)([O-])OP(=O)([O-])[O-])[C@@H](O)[C@H]2O)C(=O)N1
- 3-O-(alpha-L-fucosyl)-L-threonyl-[protein] (MNXM1563330; rheaG:17915)
EC numbers: 2.4.1.221 (peptide-O-fucosyltransferase)

The same reaction in each source database:
- Rhea 70491: L-threonyl-[protein] + GDP-beta-L-fucose = 3-O-(alpha-L-fucosyl)-L-threonyl-[protein] + GDP + H(+)
